The CRISPR Effector, an Ion Channel Protein, Cam1 (Cam1) Family (TC 1.A.147)

Transporter Classification Database family. Class 1: Channels/Pores; subclass 1.A: α-Type Channels. 10 transport systems.

1.A.147.1.1  Cam1 - CRISPR effector, shown to depoloarized the cell when activated, protecting against phage infectiions (Baca et al. 2024). It is 206 aas long with 1 - 3 TMSs. The N-terminal TMS is very hydrophobic while the second and third possible TMSs are less so. See family description for details.
  Example: Cam1 of Entacmaea quadricolor (Bubble-tip sanemone) (Parasicyonis actinostolodes)
  Substrates: ion
  Protein: WP_013033759.1 - hypothetical protein - Nitrosococcus halophilus - 1 TMS

1.A.147.1.2  Uncharacterized protein of 248 aas and1 N-terminal TMS.
  Example: UP of Thermodesulfovibrio islandicus
  Protein: WP_281753585.1 - hypothetical protein - Thermodesulfovibrio islandicus - 1 TMS

1.A.147.1.3  DUF6293 family protein of 112 aas and possibly 1 N-terminal TMS.
  Example: DUF6293 family protein of 212 aas and 1 N-terminal TMS.
  Protein: WP_115792352.1 - DUF6293 family protein - Ammonifex thiophilus

1.A.147.1.4  DUF1887 family CARF protein of 371 aas and 0 or 1 N-terminal TMS.
  Example: DUF1887 family protein of Neisseria dentiae
  Protein: WP_085364824.1 - DUF1887 family CARF protein - Neisseria dentiae

1.A.147.1.5  TIGR02710 family CRISPR-associated protein of 478 aas and 1 - 4 TMSs. The region of homology with other members of the family is at the N-terminus of this protein.
  Example: TIGR2710 protein of Herpetosiphonaceae bacterium
  Protein: MBA3947475.1 - MAG: TIGR02710 family CRISPR-associated protein - Herpetosiphonaceae bacterium

1.A.147.1.6  Uncharacterized protein of 274 aas and 3 TMSs, 2 near the N-terminus and1 near the C-termnus.
  Example: UP of Thiohalocapsa sp.
  Protein: WP_296922191.1 - hypothetical protein - Thiohalocapsa sp. - 2 TMS

1.A.147.1.7  DUF1887 family CARF protein of 386 aas with 1 N-terminal TMS and possibly 1 or 2 more TMSs.
  Example: DUF1887 protein of Dongiaceae bacterium
  Protein: HZT19209.1 - MAG TPA: DUF1887 family CARF protein - Dongiaceae bacterium

1.A.147.1.8  Uncharacterized protein VSS75_32315 of 259 aas and 2 N-terminal TMSs plus possibly one more TMS.
  Example: UP of Candidatus Parabeggiatoa sp.
  Protein: MEC4585074.1 - MAG: hypothetical protein VSS75_32315 - Candidatus Parabeggiatoa sp. - 3 TMS

1.A.147.1.9  Uncharacterized CRISPR-associated protein (Cas_Cas02710) of 216 aas with 2 N-terminal TMSs plus one more TMS to the right of the 2 N-terminal TMSs.
  Example: UP of uncultured archaeon
  Protein: VVB63523.1 - CRISPR-associated protein (Cas_Cas02710) - uncultured archaeon - 3 TMS

1.A.147.1.10  Uncharacterized TIGR02710 family CRISPR-associated protein of 569 aas and 1 N-terminal TMS.
  Example: UP of Candidatus Helarchaeota archaeon
  Protein: NVM01300.1 - MAG: TIGR02710 family CRISPR-associated protein - Candidatus Helarchaeota archaeon